MNXR188603: Cytochrome p450 P450 3A43

Reaction: 19-hydroxytestosterone (MNXM1104220) + NADP(+) (MNXM5) + H2O (WATER) = testosterone (MNXM1363892) + H(+) (MNXM1) + O2 (MNXM735438) + NADPH (MNXM738702)
Mass and charge balanced.
Compounds:
- 19-hydroxytestosterone (MNXM1104220; chebi:798), C19H28O3, charge 0, SMILES C[C@]12CC[C@H]3[C@@H](CCC4=CC(=O)CC[C@@]43CO)[C@@H]1CC[C@@H]2O
- NADP(+) (MNXM5; chebi:58349), C21H25N7O17P3, charge -3, SMILES NC(=O)C1=CC=C[N+]([C@@H]2O[C@H](COP(=O)([O-])OP(=O)([O-])OC[C@H]3O[C@@H](N4C=NC5=C4N=CN=C5N)[C@H](OP(=O)([O-])[O-])[C@@H]3O)[C@@H](O)[C@H]2O)=C1
- H2O (WATER; mnx:WATER), H2O, charge 0, SMILES [H]O[H]
- testosterone (MNXM1363892; chebi:17347), C19H28O2, charge 0, SMILES C[C@]12CC[C@H]3[C@@H](CCC4=CC(=O)CC[C@@]43C)[C@@H]1CC[C@@H]2O
- H(+) (MNXM1; mnx:PROTON), H, charge 1, SMILES [H+]
- O2 (MNXM735438; chebi:15379), O2, charge 0, SMILES O=O
- NADPH (MNXM738702; chebi:57783), C21H26N7O17P3, charge -4, SMILES NC(=O)C1=CN([C@@H]2O[C@H](COP(=O)([O-])OP(=O)([O-])OC[C@H]3O[C@@H](N4C=NC5=C4N=CN=C5N)[C@H](OP(=O)([O-])[O-])[C@@H]3O)[C@@H](O)[C@H]2O)C=CC1
EC numbers: 1.14.14.1 (unspecific monooxygenase)

The same reaction in each source database:
- BiGG P4503A43r (Cytochrome p450 P450 3A43): H2O H2O + Nicotinamide adenine dinucleotide phosphate + W hydroxy testosterone; 19-Hydroxytestosterone = H+ + Nicotinamide adenine dinucleotide phosphate - reduced + O2 O2 + Tststerone c
- ModelSEED rxn01811: NADPH + O2 + H+ + Testosterone = H2O + NADP + 19-Hydroxytestosterone
- VMH P4503A43r: O2 + h + Nicotinamide adenine dinucleotide phosphate - reduced + testosterone => Water + Nicotinamide adenine dinucleotide phosphate + w hydroxy testosterone
